Caption: Metabolic pathway of diosmin after ingestion: diosmetin-3-O-β-d-glucuronide was confirmed as the major metabolite of diosmin [].
Paper: Anti-Inflammatory and Antioxidant Effects of Diosmetin-3-O-β-d-Glucuronide, the Main Metabolite of Diosmin: Evidence from Ex Vivo Human Skin Models. Sylvie Boisnic, et al. Molecules. 2023 Jul;28(14):5591. PMC10383842, F1
Pathway figure: Anti-Inflammatory and Antioxidant Effects of Diosmetin-3-O-Beta-d-Glucuronide, the Main Metabolite of Diosmin: Evidence from Ex Vivo Human Skin Models
